Pathway figure: Top two signaling pathways regulated by miR-215-5p in CRC
Paper: MiR-215-5p Reduces Liver Metastasis in an Experimental Model of Colorectal Cancer through Regulation of ECM-Receptor Interactions and Focal Adhesion. Tana Machackova, et al. Cancers (Basel). 2020 Dec;12(12):3518. PMC7760708, F6
Text mining of the figure suggests these Homo sapiens genes: CD44, VWF, CHAD, DMP1, CD36, DSP, CD47, RHOA, VASP, ILK, PTEN, FYN, JUN
Text mining of the figure suggests these Mus musculus genes: Cd44, Vwf, Bsp, Chad, Dmp1, Cd36, Dsp, Cd47, Rhoa, Vasp, fa, Ilk, Pten, Fyn, Jun, ras

Caption: Top two signaling pathways regulated by miR-215-5p in CRC. (A) An Extra-cellular matrix-receptor interaction. (B) Focal adhesion pathway (Green—downregulated in miR-215-5p cells in comparison to control cells, Red—upregulated in miR-215-5p cells in comparison to control cells).
